Pathway: polyunsaturated fatty acid biosynthesis
Organism: Glycine max (Soybean) (Glycine hispida)

Class: Lipid metabolism

Member: Omega-6 fatty acid desaturase, endoplasmic reticulum isozyme 1, gene FAD2-1, UniProt P48630, EC 1.14.19.-
  Location: Endoplasmic reticulum membrane; Multi-pass membrane protein
  Function: ER (microsomal) omega-6 fatty acid desaturase introduces the second double bond in the biosynthesis of 18:3 fatty acids, important constituents of plant membranes. It is thought to use cytochrome b5 as an electron donor and to act on fatty acids esterified to phosphatidylcholine and, possibly, other phospholipids.
Member: Omega-6 fatty acid desaturase, endoplasmic reticulum isozyme 2, gene FAD2-2, UniProt P48631, EC 1.14.19.-
  Location: Endoplasmic reticulum membrane; Multi-pass membrane protein
  Function: ER (microsomal) omega-6 fatty acid desaturase introduces the second double bond in the biosynthesis of 18:3 fatty acids, important constituents of plant membranes. It is thought to use cytochrome b5 as an electron donor and to act on fatty acids esterified to phosphatidylcholine and, possibly, other phospholipids.
Member: Omega-3 fatty acid desaturase, endoplasmic reticulum, gene FAD3, UniProt P48625, EC 1.14.19.-
  Location: Endoplasmic reticulum membrane; Multi-pass membrane protein
  Function: Microsomal (ER) omega-3 fatty acid desaturase introduces the third double bond in the biosynthesis of 18:3 fatty acids, important constituents of plant membranes. It is thought to use cytochrome b5 as an electron donor and to act on fatty acids esterified to phosphatidylcholine and, possibly, other phospholipids.
Member: Omega-3 fatty acid desaturase, chloroplastic, gene FAD7, UniProt P48621, EC 1.14.19.-
  Location: Plastid, chloroplast membrane; Peripheral membrane protein
  Function: Chloroplast omega-3 fatty acid desaturase introduces the third double bond in the biosynthesis of 16:3 and 18:3 fatty acids, important constituents of plant membranes. It is thought to use ferredoxin as an electron donor and to act on fatty acids esterified to galactolipids, sulfolipids and phosphatidylglycerol.
Member: Omega-6 fatty acid desaturase, chloroplastic, UniProt P48628, EC 1.14.19.23
  a (9Z)-octadecenoyl-containing glycerolipid + 2 reduced [2Fe-2S]-[ferredoxin] + O2 + 2 H(+) = a (9Z,12Z)-octadecadienoyl-containing glycerolipid + 2 oxidized [2Fe-2S]-[ferredoxin] + 2 H2O [RHEA:46376]
  Location: Plastid, chloroplast membrane; Peripheral membrane protein
  Function: Chloroplast omega-6 fatty acid desaturase introduces the second double bond in the biosynthesis of 16:3 and 18:3 fatty acids, important constituents of plant membranes. It is thought to use ferredoxin as an electron donor and to act on fatty acids esterified to galactolipids, sulfolipids and phosphatidylglycerol.
